GLE1-NUPL2-NUP155 complex
Homo sapiens, CORUM

Functions: protein targeting; intracellular protein transport; protein transport
Purification: affinity chromatography technology
Reference: PMID 16000379

Subunits (3):
- GLE1 (GLE1 RNA export mediator): mRNA export factor GLE1
- NUP155 (nucleoporin 155): Nuclear pore complex protein Nup155
- NUP42 (nucleoporin 42): Nucleoporin NUP42
